Chang2010_Reduced_Kidney_FBA (BioModels MODEL1011080004): Glycolysis/Gluconeogenesis
Organism: Homo sapiens
19 reactions and 21 genes.

1. enolase (ENO), EC 4.2.1.11
   D-Glycerate 2-phosphate <=> H2O + Phosphoenolpyruvate  (cytoplasm)
   Genes: ENO1

2. pyruvatekinase (PYK), EC 2.7.1.40
   ADP + H+ + Phosphoenolpyruvate => ATP + Pyruvate  (cytoplasm)
   Genes: (PKM) or (PKM) or (PKM)

3. L-lactatedehydrogenase (LDH_L), EC 1.1.1.27
   L-Lactate + NAD+ <=> H+ + NADH + Pyruvate  (cytoplasm)
   Genes: (LDHB) or (LDHB and LDHA) or (LDHA)

4. phosphoglyceratemutase (PGM), EC 5.4.2.1, 5.4.2.11, 5.4.2.12
   D-Glycerate 2-phosphate <=> 3-Phospho-D-glycerate  (cytoplasm)
   Genes: PGAM1

5. phosphoglyceratekinase (PGK), EC 2.7.2.3
   3-Phospho-D-glycerate + ATP <=> 3-Phospho-D-glyceroyl phosphate + ADP  (cytoplasm)
   Genes: PGK1

6. glyceraldehyde-3-phosphatedehydrogenase (GAPD), EC 1.2.1.12, 1.2.1.59
   Glyceraldehyde 3-phosphate + NAD+ + Phosphate <=> 3-Phospho-D-glyceroyl phosphate + H+ + NADH  (cytoplasm)
   Genes: GAPDH

7. Diphosphoglyceromutase (DPGM), EC 5.4.2.4
   3-Phospho-D-glyceroyl phosphate <=> 2,3-Disphospho-D-glycerate + H+  (cytoplasm)
   Genes: PGAM1

8. Diphosphoglyceratephosphatase (DPGase)
   2,3-Disphospho-D-glycerate + H2O => 3-Phospho-D-glycerate + Phosphate  (cytoplasm)
   Genes: PGAM1

9. alcoholdehydrogenase,forwardrxn(ethanol->acetaldehyde) (ALCD2if)
   Ethanol + NAD+ => Acetaldehyde + H+ + NADH  (cytoplasm)
   Genes: ADH5

10. aldehydedehydrogenase(acetaldehyde,NAD) (ALDD2x), EC 1.2.1.3, 1.2.1.5
   Acetaldehyde + H2O + NAD+ => Acetate + 2 H+ + NADH  (cytoplasm)
   Genes: (ALDH3A2) or (ALDH1A1) or (ALDH9A1)

11. aldehydedehydrogenase(acetaldehyde,NADP) (ALDD2y), EC 1.2.1.-, 1.2.1.4, 1.2.1.5
   Acetaldehyde + H2O + NADP+ => Acetate + 2 H+ + NADPH  (cytoplasm)
   Genes: (ALDH9A1) or (ALDH3A2)

12. aldehydedehydrogenase(acetylaldehyde,NAD),mitochondrial (ALDD2xm), EC 1.2.1.3, 1.2.1.5
   Acetaldehyde + H2O + NAD+ => Acetate + 2 H+ + NADH  (mitochondrion)
   Genes: ALDH2

13. Phosphoenolpyruvatecarboxykinase(GTP) (PEPCK)
   GTP + Oxaloacetate => CO2 + GDP + Phosphoenolpyruvate  (cytoplasm)
   Genes: PCK1

14. alcoholdehydrogenase(ethanol,NADP),forwardreaction (ALCD2yf)
   Ethanol + NADP+ => Acetaldehyde + H+ + NADPH  (cytoplasm)
   Genes: (AKR1A1) or (AKR1A1)

15. catalaseA,peroxisomal(ethanol) (CAT2p), EC 1.11.1.6
   Ethanol + Hydrogen peroxide => Acetaldehyde + 2 H2O  (peroxisome)
   Genes: CAT

16. fructose-bisphosphatealdolase (FBA), EC 4.1.2.13
   D-Fructose 1,6-bisphosphate <=> Dihydroxyacetone phosphate + Glyceraldehyde 3-phosphate  (cytoplasm)
   Genes: (ALDOA) or (ALDOA) or (ALDOA) or (ALDOB)

17. triose-phosphateisomerase (TPI), EC 5.3.1.1
   Dihydroxyacetone phosphate <=> Glyceraldehyde 3-phosphate  (cytoplasm)
   Genes: TPI1

18. fructose-bisphosphatase (FBP), EC 3.1.3.11
   D-Fructose 1,6-bisphosphate + H2O => D-Fructose 6-phosphate + Phosphate  (cytoplasm)
   Genes: FBP1

19. phosphofructokinase (PFK), EC 2.7.1.11
   ATP + D-Fructose 6-phosphate => ADP + D-Fructose 1,6-bisphosphate + H+  (cytoplasm)
   Genes: (PFKL) or (PFKM) or (PFKL) or (PFKL and PFKM) or (PFKM and PFKL)